B3galt1, UDP-Gal:betaGlcNAc beta 1,3-galactosyltransferase, polypeptide 1 (Rattus norvegicus)
============================================================

Lipid-related gene in the LIPID MAPS Proteome Database (LMP013535). Gene ID 366064. UniProt D3ZPD8.

Alternate names: beta-1,3-galactosyltransferase 1;
Map Location: 3q21
KEGG pathways: Glycosphingolipid biosynthesis - lacto and neolacto series; Glycosphingolipid biosynthesis, lacto-series, LacCer => Lc4Cer; Metabolic pathways
GO function: UDP-galactose:beta-N-acetylglucosamine beta-1,3-galactosyltransferase activity (IEA)
GO process: oligosaccharide biosynthetic process (IEA); protein glycosylation (IEA)
GO component: Golgi membrane (IEA); integral component of membrane (IEA)
Domains: Glycosyl transferase, family 31; Nucleotide-diphospho-sugar transferases